Pathway figure: AKT-mTOR signaling pathway
Paper: Downregulated AKT-mTOR signaling pathway proteins in dorsolateral prefrontal cortex in Schizophrenia. Radhika Chadha, et al. Neuropsychopharmacology. 2020 May;45(6):1059-1067. PMC7162985, F1
Text mining of the figure suggests these Homo sapiens genes: PDK1, DEPTOR, TSC1, TSC2, RHEB

Caption: AKT and mTOR are key kinases in this signaling cascade. They both require phosphorylation for complete activation. mTOR forms two distinct complexes: mTORC1 and mTORC2. mTORC1 comprises of mTOR, Raptor, Deptor, PRAS40, and GβL, and facilitates ribosome biogenesis, protein translation and autophagy. mTORC2 consists of mTOR, Rictor, Deptor, Protor, GβL, and Sin1, and modulates cytoskeleton organization. AKT is functionally interconnected with mTOR complexes since it positively regulates mTORC1 activity via Rheb, whereas mTORC2 positively regulates AKT activity by phosphorylating it at S473.
